Causal activity model. Organism: Mus musculus.

1. activity of Lgals6 [PMID 27427436]
   is causally upstream of or within antibacterial peptide biosynthetic process [PMID 27427436]

2. activity of Lgals6 [PMID 27427436]
   is causally upstream of or within defense response to bacterium [PMID 27427436]

3. activity of Lgals4 [PMID 27427436]
   is causally upstream of or within antibacterial peptide biosynthetic process [PMID 27427436]

4. activity of Lgals4 [PMID 27427436]
   is causally upstream of or within defense response to bacterium [PMID 27427436]

5. activity of Evpl [PMID 27427436]
   is causally upstream of or within step 6 (regulation of antibacterial peptide production) [PMID 27427436]

6. regulation of antibacterial peptide production
   input: Lgals6 [PMID 27427436]

7. activity of Ppl [PMID 27427436]
   is causally upstream of or within step 8 (regulation of antibacterial peptide production) [PMID 27427436]

8. regulation of antibacterial peptide production
   input: Lgals6 [PMID 27427436]

9. activity of Ivl [PMID 27427436]
   is causally upstream of or within step 10 (regulation of antibacterial peptide production) [PMID 27427436]

10. regulation of antibacterial peptide production
   input: Lgals6 [PMID 27427436]

Gene products: Evpl, Ivl, Lgals4, Lgals6, Ppl

Model: enabled by Lgals6 Mmus PMID:27427436